Gene list: MU_ACID-SYNTHETIC-GENE_LEC1-OXI_DN
Species: Arabidopsis thaliana
Database: PlantGSEA
Description: Downregulated fatty acid synthetic genes in LEC1-Oxi plants (Table S2 PubmedID:18689444)
Collection: Literature

Genes (267):
PSRP5, CRF12, AAT1, AT2G29260, AT5G24313, GS2, AT1G02475, Lhca5, AT1G49650, RSZ22a, AT4G38380, 2-Cys Prx B, TRX-M4, AT5G62140, AT2G39670, AT1G49980, AT3G02450, AT2G22650, LIP2, AT1G22270, AT4G24750, AT4G01310, AT3G06950, AT3G05990, HEME1,
AT5G49610, PTM, EPF2, SUMO1, PTAC12, GGPS1, AT5G58330, DTX1, AT2G30320, IPK2a, AT1G69330, AT1G18320, NdhN, AT5G55450, PAP2, AT3G03990, MENG, PnsB2, AT2G44640, PDX1L4, AT5G24650, AT3G13700, PAP14, AT3G18680, AT1G06830,
NDPK2, AT3G57160, TEM1, AT3G56010, SVR1, RPL27, AT4G33760, AT5G08400, AT3G07570, NARA5, UGT85A1, RPL10B, AT1G36390, ROC4, SKL2, AT4G28290, FNR2, AT2G29180, emb2394, LTP5, AT5G17670, AT1G72430, PLSP1, PHT4;1, AT2G20270,
G1, AT1G21500, FER4, PSAE-1, AT1G33811, AT1G45230, AT5G22340, AT5G42850, PUP1, AT3G51870, CPSUFE, AT3G07910, AT2G14880, AT2G35750, ERG28, AT2G47010, HB30, AT5G35100, ABCB28, AT1G26180, PPa2, PDK, AT2G44920, CXIP2, AT5G12890,
PSBQA, CAF1, CR88, TIM17-3, PAA1, AT1G08390, FSD2, AT5G13100, AT5G15520, AT4G32915, AT2G26340, AT2G37660, BSM, AT3G16660, AT2G17033, FLA6, AT4G29750, COR314-TM2, CPN20, AT1G67660, PCB2, KCS14, DGK3, TL29, CHL-CPN10,
CLP2, AT1G64890, AT1G19200, AT4G33730, AT1G77060, AT1G18170, AT4G04750, CYP89A2, AT1G16790, AT3G29230, CB5-C, UPP, RPL9, PETE1, RRF, AT5G07020, AT1G04480, PRA1.F4, IRT1, SUFE2, RPS1, emb2171, AT5G47050, SQD1, CHLI2,
AT4G30650, AT5G11000, AT2G32380, PSRP3/1, AT3G17350, LCR69, AT1G04420, HINT 2, AT1G16170, MEE67, RPL21C, SAL1, NFXL1, AT1G56050, EMB3119, AT1G22700, HEME2, AT5G64380, AT3G10260, AT1G60230, AST91, Cpn60beta2, AT3G59980, AT2G27775, AT3G47650,
AT3G20240, AT5G51540, RPS28, AT1G11860, PTAC14, AT2G42360, CEST, EDA21, AT3G04860, EMB3137, SP1L2, AT1G08610, AT1G50000, OEP6, emb1473, AT3G08920, SULA, TOM22-I, DIN10, AT5G06210, AT3G08640, AT5G14120, NOA1, LP1, AT3G15650,
PTAC13, AT1G73120, AT3G50685, AT3G13180, AT5G42765, PEX11D, AT1G52910, AT3G24030, NGA3, AT4G34950, SEP1, AT1G27030, AT5G17340, AT1G14270, AT1G70200, BCAT4, EMB3105, AT1G62780, AT1G19240, AT1G01210, UMAMIT28, RBL12, SIG4, KCS13, emb1273,
CXIP1, PnsB1, AT1G14450, PDX1.1, GER3, DHS, PGR3, XTH9, CDPMEK, PSRP2, AT5G48760, AT4G25890, RMA2, CJD1, EMB3129, AT1G01970, PRPL35, AT1G20030, AT1G32470, EGY1, AT1G12845, AT2G41950, AT3G58700, FLN1, LPA1,
AT1G55805, AT1G11200, PSRP6, LUT1, AT2G24250, pde191, CcdA, TET3, AT1G76520, AT3G15110, AT3G59650, AT3G47490, AT4G07950, AT1G79710, EMB1923, emb2738, CDSP32
